2-(5'-Methylthio)pentylmalate (cpd17412) in ModelSEED biochemistry

formula C10H16O5S, charge -2; SMILES CSCCCCCC(O)(CC(=O)[O-])C(=O)[O-]; InChIKey OKIIWFXZWJTTLY-UHFFFAOYSA-L

Synonyms: 2-(5'-Methylthio)pentylmalic acid; 2-(5'-methylthio)pentylmalic acid; 2-[(5'-methylsulfanyl)pentyl]malate; 2-[(5'-methylthio)pentyl]malate; 2-[(5'-methylthio)pentyl]malic acid

KEGG C17222; MetaCyc CPDQT-33

Formed in:
- H2O + Acetyl-CoA + 2-Oxo-7-methylthioheptanoic acid <=> CoA + H+ + 2-(5'-Methylthio)pentylmalate (rxn14205, EC 2.3.3.-)
- Acetyl-CoA + 2-Oxo-7-methylthioheptanoic acid => CoA + 2-(5'-Methylthio)pentylmalate (rxn31070)
Consumed in:
- 2-(5'-Methylthio)pentylmalate <=> 3-(5'-Methylthio)pentylmalate (rxn14278, EC 5.4.4.-)
- 2-(5'-Methylthio)pentylmalate <=> H2O + 2-[(2'-methylsulfanyl)pentyl]maleate (rxn42706)